MNXR161178: Phospholipid: diacylglycerol acyltransferase (20:5(5Z,8Z,11Z,14Z,17Z)/20:5(5Z,8Z,11Z,14Z,17Z)/16:0)

Reaction: 1,2-Diacyl-sn-glycerol(20:5(5Z,8Z,11Z,14Z,17Z)/20:5(5Z,8Z,11Z,14Z,17Z)) + Phosphatidylethanolamine(18:2(9Z,12Z)/16:0) = 1-18:2(9Z,12Z)-2-lysophosphatidylethanolamine + Triacylglycerol (20:5(5Z,8Z,11Z,14Z,17Z)/20:5(5Z,8Z,11Z,14Z,17Z)/16:0)
Not balanced or not checked.

The same reaction in each source database:
- BiGG PLDAGAT_EPA_EPA_PALM_PE_16_c (Phospholipid: diacylglycerol acyltransferase (20:5(5Z,8Z,11Z,14Z,17Z)/20:5(5Z,8Z,11Z,14Z,17Z)/16:0)): 1-18:2(9Z,12Z)-2-lysophosphatidylethanolamine + Triacylglycerol (20:5(5Z,8Z,11Z,14Z,17Z)/20:5(5Z,8Z,11Z,14Z,17Z)/16:0) = 1,2-Diacyl-sn-glycerol(20:5(5Z,8Z,11Z,14Z,17Z)/20:5(5Z,8Z,11Z,14Z,17Z)) + Phosphatidylethanolamine(18:2(9Z,12Z)/16:0)
